GDP-D-mannose + G10694 <=> GDP + G01813
KEGG reaction R08599

[Equation]
GDP-D-mannose + G10694 <=> GDP + G01813

[Pathways]
  Various types of N-glycan biosynthesis (map00513)
  Metabolic pathways (map01100)

[Modules]
  N-glycan biosynthesis, high-mannose type (M00074)

[Enzymes]
  initiation-specific alpha-1,6-mannosyltransferase (EC 2.4.1.232)

[Orthologs]
  alpha 1,6-mannosyltransferase (OCH1, K05528): budding yeast OCH1
